MNXR193809: reaction in the MetaNetX namespace

Reaction: GDP-6-deoxy-D-manno-heptose + beta-D-Fucf-(1->3)-beta-6DManHep-(1->3)-alpha-D-GlcNAc-PP-undecaprenol = GDP + beta-6DManHep-(1->3)-beta-D-Fucf-(1->3)-beta-6DManHep-(1->3)-alpha-D-GlcNAc-PP-undecaprenol + 3 H(+)
Mass and charge balanced.
Compounds:
- GDP-6-deoxy-D-manno-heptose (MNXM1100444; keggC:C17281), C17H27N5O16P2, charge 0, SMILES NC1=NC2=C(N=CN2[C@@H]2O[C@H](COP(=O)(O)OP(=O)(O)O[C@H]3O[C@H](CCO)[C@@H](O)[C@H](O)[C@@H]3O)[C@@H](O)[C@H]2O)C(=O)N1
- beta-D-Fucf-(1->3)-beta-6DManHep-(1->3)-alpha-D-GlcNAc-PP-undecaprenol (MNXM1132849; metacycM:CPD-24305), C76H125NO21P2, charge -2, SMILES CC(=O)N[C@H]1[C@@H](OP(=O)([O-])OP(=O)([O-])OC/C=C(/C)CC/C=C(/C)CC/C=C(/C)CC/C=C(/C)CC/C=C(/C)CC/C=C(/C)CC/C=C(/C)CC/C=C(/C)CC/C=C(\C)CC/C=C(\C)CCC=C(C)C)O[C@H](CO)[C@@H](O)[C@@H]1O[C@@H]1O[C@H](CCO)[C@@H](O)[C@H](O[C@@H]2O[C@@H](C(C)O)[C@H](O)[C@H]2O)[C@@H]1O
- GDP (MNXM1103285; chebi:58189), C10H12N5O11P2, charge -3, SMILES NC1=NC2=C(N=CN2[C@@H]2O[C@H](COP(=O)([O-])OP(=O)([O-])[O-])[C@@H](O)[C@H]2O)C(=O)N1
- beta-6DManHep-(1->3)-beta-D-Fucf-(1->3)-beta-6DManHep-(1->3)-alpha-D-GlcNAc-PP-undecaprenol (MNXM1132850; metacycM:CPD-24306), C83H137NO26P2, charge -2, SMILES CC(=O)N[C@H]1[C@@H](OP(=O)([O-])OP(=O)([O-])OC/C=C(/C)CC/C=C(/C)CC/C=C(/C)CC/C=C(/C)CC/C=C(/C)CC/C=C(/C)CC/C=C(/C)CC/C=C(/C)CC/C=C(\C)CC/C=C(\C)CCC=C(C)C)O[C@H](CO)[C@@H](O)[C@@H]1O[C@@H]1O[C@H](CCO)[C@@H](O)[C@H](O[C@@H]2O[C@@H](C(C)O)[C@H](O[C@@H]3O[C@H](CCO)[C@@H](O)[C@H](O)[C@@H]3O)[C@H]2O)[C@@H]1O
- H(+) (MNXM1; mnx:PROTON), H, charge 1, SMILES [H+]
EC numbers: 2.4.1

The same reaction in each source database:
- MetaCyc RXN-22307: GDP-6-deoxy-alpha-D-manno-heptose + beta-D-Fucf-(1->3)-beta-6DManHep-(1->3)-alpha-D-GlcNAc-PP-undecaprenol => beta-6DManHep-(1->3)-beta-D-Fucf-(1->3)-beta-6DManHep-(1->3)-alpha-D-GlcNAc-PP-undecaprenol + GDP + H+
